Jadomycin B biosynthetic gene cluster (DoBISCUIT) (part 2 of 3)

Organism: Streptomyces venezuelae; strain ISP5230 (=NBRC 13096)

- jadH (Jado_00150, AY773079 15558-17183, +): 4a,12b-dehydratase/C-12 hydroxylase. 3.4 other modification
  note: bifunctional monooxygenase-dehydratase
  PMID 15817470: Functional analyses of oxygenases in jadomycin biosynthesis and identification of JadH as a bifunctional oxygenase/dehydrase. (J Biol Chem. , 2005) PMID 15776503: The oxidative ring cleavage in jadomycin biosynthesis: a multistep oxygenation cascade in a biosynthetic black box. (Chembiochem. , 2005) PMID 17346045: Multi-oxygenase complexes of the gilvocarcin and jadomycin biosyntheses. (J Am Chem Soc. , 2007) PMID 20422670: Characterization of JadH as an FAD- and NAD(P)H-dependent bifunctional hydroxylase/dehydrase in jadomycin biosynthesis. (Chembiochem. , 2010) PMID 22633416: Tailoring enzymes involved in the biosynthesis of angucyclines contain latent context-dependent catalytic activities. (Chem Biol. , 2012) Curator's comment: [PMID: 15817470](2005) Streptomyces venezuelae ISP5230のjadH mutantで2,3-dehydro-UWM6蓄積。 2,3-dehydro-UWM6には4a-OH基が残っている。 His-tagged JadHでdehydration機能確認あり。 JadHによって4a,12b-dehydration and C-12 monooxygenationを受け、 UWM6 → rabelomycin 2,3-dehydro-UWM6 → dehydrorabelomycin へ変換された。rabelomycinはそれ以上変換されず。 jadFGH発現でUWM6 or 2,3-dehydro-UWM6→jadomycin Aへの変換が可能。 --- [PMID:15776503](2005) jadFGHの各mutant産物の比較から、JadHは4a-OH基の除去に関与する。 --- [PMID: 17346045](2007) JadHはGilOIと互換性がある。 multi-oxygenase complexes Jad-F-G-H (on plasmid pJadFGH)は、UWM6+isoleucineからjadomycin Aを合成できる。 --- [PMID: 20422670](2010) JadHを発現、精製して様々な条件下で酵素反応を検討、産物を解析している。 JadHの反応にはFAD, NAD(P)Hが必要。 JadHの反応でdehydroquinone化合物であるCR11を検出。 これがjadomycin生合成における中間体であることを確認。 CR11→dehydrorabelomycin
- jadM (Jado_00180, AF222693 17305-18093, +): putative phosphopantetheinyl transferase. 1.4 Other
  note: similar to HetI
  PMID 11390684: Cloning and functional analysis of a phosphopantetheinyl transferase superfamily gene associated with jadomycin biosynthesis in Streptomyces venezuelae ISP5230. (Microbiology. , 2001) Curator's comment: jadomycin B 生産菌Streptomyces venezuelae ISP5230にあるjadMをE.coliにて発現、クローニング。 jadM欠損株は、jadomycin生産がwild-typeの2-5%程度に落ちた。 また、この欠損株の生育は良く、chloramphenicolの生産には変化がなかったことから、jadMがコードしているholo-ACP synthaseはjadomycin B合成の初期段階に関与しているのではないかと言っている。 holo-ACP synthaseであるというのは配列解析(その他PPTaseとのalignment、系統樹)から。 Related Reference ACC Q9RFL1 NITE Myxo_00010 PmId PMID 10601310: New lessons for combinatorial biosynthesis from myxobacteria. The myxothiazol biosynthetic gene cluster of Stigmatella aurantiaca DW4/3-1. (J Biol Chem. , 1999) PMID 11134965: The mtaA gene of the myxothiazol biosynthetic gene cluster from Stigmatella aurantiaca DW4/3-1 encodes a phosphopantetheinyl transferase that activates polyketide synthases and polypeptide synthetases. (J Biochem. , 2001) Curator's comment: Blast 42nd, id32%, 2e-15 Stigmatella aurantiaca_mtaA MtaA [Myxo_00010]phosphopantetheinyl transferase -- [PMID: 10601310](1999) Myxothiazol生合成gene clusterの同定論文。 MtaA: Ppant transferase Ppant=4'-phosphopantetheinyl 4'-phosphopantetheinyl transferase MtaAによってmyxothiazol合成は活性化される。 mtaAへのkanamycin resistance geneの挿入はmyxothiazol合成を阻害する。 MtaB-MtaGのACP, PCP domainは4'-phosphopantetheine cofactorのためのputative binding siteのProsite consensus signatureを含んでいる。 -- [PMID: 11134965](2001) MtaAをACP, PCPと異種性発現して、4'-phospho
- jadN (Jado_00190, AY026363 18094-19671, +): putative acyl-CoA carboxylase beta subunit. 2.1 modification addition of extender units; EC 6.4.1.-
  note: similar to malonyl-CoA and propionyl-CoA decarboxylase
  PMID 11390684: Cloning and functional analysis of a phosphopantetheinyl transferase superfamily gene associated with jadomycin biosynthesis in Streptomyces venezuelae ISP5230. (Microbiology. , 2001) Curator's comment: JadNは、いくつかのmalonyl-CoA decarboxylases and putative propionyl-CoA carboxylasesに強い類似性あり。 malonyl-CoAはPKS伸長unitsの最も通常なもので、jadomycin生合成でもこれが使用されるだろう。 biotin carboxylase-biotin carboxyl carrier proteinをコードするjadJと組み合わさって、malonyl-CoA供給におそらく機能する。 -- UniProt登録されている[PMID:11932454]はjadNの下流にあるORFsの同定で、jadN自体には関係していない。 Related Reference ACC O86517 PmId PMID 11526020: Role of an essential acyl coenzyme A carboxylase in the primary and secondary metabolism of Streptomyces coelicolor A3(2). (Appl Environ Microbiol. , 2001) PMID 12048195: Kinetic and structural analysis of a new group of Acyl-CoA carboxylases found in Streptomyces coelicolor A3(2). (J Biol Chem. , 2002) Curator's comment: Blast 13th, id82%, 0.0 Streptomyces coelicolor_SCO5535 Putative carboxyl transferase AccB --- [PMID:11526020](2001) 論文で示されているAL031124は、AL939124で置換されている。 このfragmentに含まれるcarboxyl transferaseはこのORFのみ。 周りの並びも論文のfigureに一致するので、論文中のAccBがこのentryに相当すると判断した。 propionyl-CoA carboxylase(PCC)のbeta subunit pccBを使って、accBE genesをクローニング。 異種性発現でacyl-CoA carboxylase (ACCase)活性を確認。 --- [PMID:12048195](2002) S.coelicolor由来の2つのacyl-CoA carboxylasesを精製されたcomponentで再構成。 新しいepsilon subunit(PccE, AccE)があると活性がとても良い。 propionyl-CoA carboxylase(PCC) complex: AccA2 + PccB + PccE acetyl-CoA carboxylase(ACC) complex: AccA2 + Ac
- jadX (Jado_00200, AY026363 19940-20458, +): jadomycins binding protein chloramphenicol binding protein. 5.3 uncharacterized protein (biosynthesis involved)
  note: similar to MmyY
  PMID 11932454: Biosynthesis of the dideoxysugar component of jadomycin B: genes in the jad cluster of Streptomyces venezuelae ISP5230 for L-digitoxose assembly and transfer to the angucycline aglycone. (Microbiology. , 2002) PMID 26814718: JadX is a Disparate Natural Product Binding Protein. (J Am Chem Soc. , 2016) Curator's comment: [PMID: 11932454] jadNの下流にある8genesの同定。 jadXの機能は不明。 jadXはjadomycin B生合成に必須ではないが、jadX破壊mutantではwildに比べて収量が10-20%減る。 --- [PMID: 26814718] JadX blocked mutantsは、chloramphenicol と jadomycin の生産レベルに影響がある。また、JadXはchloramphenicol にも jadomycin にも結合する珍しいクラスの天然物結合タンパク質である。以上から、制御またはシグナル伝達での潜在的役割が示唆されている。
- jadO (Jado_00210, AY026363 20458-21882, +): putative NDP-hexose 2,3-dehydratase. L-digitoxose; 2.3 modification addition of sugar moiety
  note: JadO
  PMID 11932454: Biosynthesis of the dideoxysugar component of jadomycin B: genes in the jad cluster of Streptomyces venezuelae ISP5230 for L-digitoxose assembly and transfer to the angucycline aglycone. (Microbiology. , 2002) Curator's comment: jadNの下流にある8genesの同定。 jadO, P, Q, S, T, U and Vは不活化による蓄積産物解析により、jadomycin Bのdideoxysugar部分の形成と、それのaglyconeへの付着を媒介することが示された。 この結果と配列類似から、sugar生合成経路を提唱。 JadO(NDP-hexose 2,3-dehydratase)、JadP(oxidoreductase)はNDP-2,6-dideoxy-D-threo-4-hexuloseを産生する反応が割り当てられている。 JadOとその他のNDP-hexose 2,3-dehydratasesとのalignment検討あり。 4つの高保存領域のうち2つしかJadOには保存がない。 他のentriesが複数の糖合成に関与するのと違い、JadOは基質特異性が高いことを反映しているのではないか、と言っている。 Related Reference ACC Q9ALN6 NITE Spino_00070 PmId PMID 18345667: In vitro characterization of the enzymes involved in TDP-D-forosamine biosynthesis in the spinosyn pathway of Saccharopolyspora spinosa. (J Am Chem Soc. , 2008) Curator's comment: Blast 26th, id47%, 1e-108 Saccharopolyspora spinosa_spnO Probable NDP-hexose-2,3-dehydratase dTDP-4-keto-6-deoxy-D-glucose 2,3-dehydratase_SpnO dTDP-D-glucose, RfbB(dTDP-D-glucose→dTDP-4-keto-6-deoxy-D-glucose), and either NADH or NADPHと一緒にSpnO and SpnNをインキュベートし、NAD(P)Hの消費量をフォローしてtandem reactionを測定。SpnO or SpnNのどちらかを欠いた場合、消費が見られなかった。 dTDP-3,4-diketo-2,6-dideoxy-D-glucoseは不安定で急速にdTDP and maltolに分解してしまうため、SpnOのみの触媒効率は定量できていない。 -- SpnNはdTDP-3,4-diketo-2,6-dideoxy-D-glucose 3-ketoreductaseであることが他で報告されている。
- jadP (Jado_00220, AY026363 21912-22910, +): putative NDP-hexose C-3 ketoreductase. L-digitoxose; 2.3 modification addition of sugar moiety
  note: JadP
  PMID 11932454: Biosynthesis of the dideoxysugar component of jadomycin B: genes in the jad cluster of Streptomyces venezuelae ISP5230 for L-digitoxose assembly and transfer to the angucycline aglycone. (Microbiology. , 2002) Curator's comment: jadNの下流にある8genesの同定。 jadO, P, Q, S, T, U and Vは不活化による蓄積産物解析により、jadomycin Bのdideoxysugar部分の形成と、それのaglyconeへの付着を媒介することが示された。 この結果と配列類似から、sugar生合成経路を提唱。 JadO(NDP-hexose 2,3-dehydratase)、JadP(oxidoreductase)はNDP-2,6-dideoxy-D-threo-4-hexuloseを産生する反応が割り当てられている。 Related Reference ACC Q9ALN5 NITE Spino_00080 PmId PMID 18345667: In vitro characterization of the enzymes involved in TDP-D-forosamine biosynthesis in the spinosyn pathway of Saccharopolyspora spinosa. (J Am Chem Soc. , 2008) Curator's comment: Blast 13th, id49%, 3e-68 Saccharopolyspora spinosa_spnN Probable NDP-hexose-3-ketoreductase Forosamine合成過程で、3位のケト基の還元に関与する。 -- NAD(P)H-dependent dTDP-3,4-diketo-2,6-dideoxy-D-glucose 3-ketoreductase_SpnN dTDP-D-glucose, RfbB(dTDP-D-glucose→dTDP-4-keto-6-deoxy-D-glucose), TylX3(SpnNの1つ前の反応を担うSpnOのhomologue), SpnN, and NADPHをインキュベーションしてできた産物がdTDP-4-keto-2,6-dideoxy-D-glucoseであることをHPLC chromatogram、1H NMR spectrumなどで確認している。NADPHはNADHの2倍速く消費されるので、おそらくNADPH-dependentである。
- jadQ (Jado_00230, AY026363 23016-23915, +): putative glucose-1-phosphate thymidylyltransferase putative dTDP-glucose synthase. L-digitoxose; 2.3 modification addition of sugar moiety; EC 2.7.7.24
  note: JadQ
  PMID 11932454: Biosynthesis of the dideoxysugar component of jadomycin B: genes in the jad cluster of Streptomyces venezuelae ISP5230 for L-digitoxose assembly and transfer to the angucycline aglycone. (Microbiology. , 2002) Curator's comment: jadNの下流にある8genesの同定。 jadO, P, Q, S, T, U and Vは不活化による蓄積産物解析により、jadomycin Bのdideoxysugar部分の形成と、それのaglyconeへの付着を媒介することが示された。 この結果と配列類似から、sugar生合成経路を提唱。 JadQ(glucose-1-phosphate nucleotidyltransferase)は、NDP派生体へとglucoseを活性化すると割り当てられている。 Related Reference ACC Q9AGY4 PmId PMID 12147463: Homologs of the Rml enzymes from Salmonella enterica are responsible for dTDP-beta-L-rhamnose biosynthesis in the gram-positive thermophile Aneurinibacillus thermoaerophilus DSM 10155. (Appl Environ Microbiol. , 2002) Curator's comment: Blast 30th, id63%, 1e-104 Aneurinibacillus thermoaerophilus_rmlA Glucose-1-phosphate thymidylyltransferase(EC 2.7.7.24) 活性測定あり
- jadS (Jado_00240, AY026363 23966-25156, +): putative glycosyltransferase. L-digitoxose; 2.3 modification addition of sugar moiety
  note: JadS
  PMID 11932454: Biosynthesis of the dideoxysugar component of jadomycin B: genes in the jad cluster of Streptomyces venezuelae ISP5230 for L-digitoxose assembly and transfer to the angucycline aglycone. (Microbiology. , 2002) PMID 17570722: Stereochemical integrity of oxazolone ring-containing jadomycins. (Chembiochem. , 2007) Curator's comment: [PIMD: 11932454](2002) jadNの下流にある8genesの同定。 jadO, P, Q, S, T, U and Vは不活化による蓄積産物解析により、jadomycin Bのdideoxysugar部分の形成と、それのaglyconeへの付着を媒介することが示された。 この結果と配列類似から、sugar生合成経路を提唱。 JadSは、jadomycin aglyconへ活性型L-digitoxoseを移動するglycosyltransferaseであるとされている。 各mutantsは蓄積産物としてjadomycin aglyconeしか蓄積しないので、glycosylationはjadomycin B生合成経路における必須の最終反応であると示唆される。 -- [PMID:17570722](2007) abstract precursor-directed biosynthesis studiesにより、glycosyltransferase JadSの受容体基質特異性での柔軟性が示された。 Related Reference ACC Q9F2F9 NITE Ello_00180 PmId PMID 11306350: Identification of a sugar flexible glycosyltransferase from Streptomyces olivaceus, the producer of the antitumor polyketide elloramycin. (Chem Biol. , 2001) PMID 19233921: Modulation of deoxysugar transfer by the elloramycin glycosyltransferase ElmGT through site-directed mutagenesis. (J Bacteriol. , 2009) Curator's comment: Blast 10th, id35%, 1e-31 Streptomyces olivaceus_elmgt Elloramycin glycosyltransferase -- [PMID:11306350](2001) sugar flexible glycosyltransferase gene(elmGT)の同定。 S.albusでelmGTを異種性発現すると、自然な糖基質L-rhamnoseに加えて、 異なるmonosaccharides(both L- and D-sugars) and disaccharideを elloramycin aglycone 8-DMTCへ移
- jadT (Jado_00250, AY026363 25249-26187, +): putative dTDP-glucose 4,6-dehydratase. L-digitoxose; 2.3 modification addition of sugar moiety; EC 4.2.1.46
  note: JadT
  PMID 11932454: Biosynthesis of the dideoxysugar component of jadomycin B: genes in the jad cluster of Streptomyces venezuelae ISP5230 for L-digitoxose assembly and transfer to the angucycline aglycone. (Microbiology. , 2002) Curator's comment: jadNの下流にある8genesの同定。 jadO, P, Q, S, T, U and Vは不活化による蓄積産物解析により、jadomycin Bのdideoxysugar部分の形成と、それのaglyconeへの付着を媒介することが示された。 この結果と配列類似から、sugar生合成経路を提唱。 JadT(4,6-dehydratase)は活性化されたNDP-glucoseをNDP-4-keto-6-deoxy-D-glucoseへ変換するとされている。 Related Reference ACC Q56173 NITE Grana_00110 PmId PMID 7476861: Identification of Streptomyces violaceoruber Tu22 genes involved in the biosynthesis of granaticin. (Mol Gen Genet. , 1995) PMID 9831526: The granaticin biosynthetic gene cluster of Streptomyces violaceoruber Tu22: sequence analysis and expression in a heterologous host. (Chem Biol. , 1998) Curator's comment: Blast 20th, id65%, 1e-110 Streptomyces violaceoruber_graE(gra-orf17) dTDP-glucose 4,6-dehydratase (EC 4.2.1.46) -- [PMID: 7476861](1995) abstract ORF2はstrEに似ている。 E.coliでORF2を発現させると、dTDP-glucose→dTDP-4-keto-6-deoxy-D-glucoseへの変換を触媒することができた(controlの5倍)。 よって、ORF2はdTDP-glucose dehydrataseをコードする。 -- [PMID: 9831526](1998) gra cluster genesのまとめ。renameあり。 ORF2→ORF17 ORF3→ORF16 ACC Q9ZGH3 NITE Pikro_00130 PmId PMID 9770448: A gene cluster for macrolide antibiotic biosynthesis in Streptomyces venezuelae: architecture of metabolic diversity. (Proc Natl Acad Sci U S A. , 1998) PMID 14570895: High resolution X-ray structure of dTDP-glucose 4,6-dehydratas
- jadU (Jado_00260, AY026363 26196-26789, +): putative NDP-hexose epimerase. L-digitoxose; 2.3 modification addition of sugar moiety; EC 5.1.3.-
  note: JadU
  PMID 11932454: Biosynthesis of the dideoxysugar component of jadomycin B: genes in the jad cluster of Streptomyces venezuelae ISP5230 for L-digitoxose assembly and transfer to the angucycline aglycone. (Microbiology. , 2002) Curator's comment: jadNの下流にある8genesの同定。 jadO, P, Q, S, T, U and Vは不活化による蓄積産物解析により、jadomycin Bのdideoxysugar部分の形成と、それのaglyconeへの付着を媒介することが示された。 この結果と配列類似から、sugar生合成経路を提唱。 JadU(NDP-4-keto-2,6-dideoxy-5-epimerase)は中間体NDP-2,6-dideoxy-D-threo-4-hexuloseをL-erythro型へ変換するとされている。 Related Reference ACC Q9S0P2 NITE Aver_00150 PmId PMID 11451669: Insights about the biosynthesis of the avermectin deoxysugar L-oleandrose through heterologous expression of Streptomyces avermitilis deoxysugar genes in Streptomyces lividans. (Chem Biol. , 2001) Curator's comment: Blast 14th, id49%, 2e-43 Streptomyces avermitilis_aveBV(avrF) dTDP-4-keto-6-deoxyhexose 3,5-epimerase [Aver_00150]dTDP-4-keto-6-deoxyhexose 5-epimerase Table1. avrF/aveBV: dTDP-4-keto-6-deoxyglucose 3-epimerase  (本文を読むと5-epimeraseの間違いと思われる。) S.lividansでS.avermitilis avrBCDEFGHIを発現させて外因性aglyconeと反応させて産物解析。 delta-avrFな発現株では、C-13にD-olivoseが1つbeta-glycoside結合したavermectin A1a3を産生する。 avermectin A1a3を産生できるのはdelta-avrFのみ。 C-3での立体化学は最終的に3-O-methyltransferaseによって決定されるので、AvrF proteinは5-epimeraseであって3,5-epimeraseではない。
- jadV (Jado_00270, AY026363 26828-27805, +): putative NDP-hexose C-4 ketoreductase. L-digitoxose; 2.3 modification addition of sugar moiety
  note: JadV
  PMID 11932454: Biosynthesis of the dideoxysugar component of jadomycin B: genes in the jad cluster of Streptomyces venezuelae ISP5230 for L-digitoxose assembly and transfer to the angucycline aglycone. (Microbiology. , 2002) Curator's comment: jadNの下流にある8genesの同定。 jadO, P, Q, S, T, U and Vは不活化による蓄積産物解析により、jadomycin Bのdideoxysugar部分の形成と、それのaglyconeへの付着を媒介することが示された。 この結果と配列類似から、sugar生合成経路を提唱。 JadV(NDP-4-keto-2,6-dideoxyhexose 4-ketoreductase)はNDP-4-hexuloseのketo基を還元するとされている。 Related Reference ACC Q9F834 NITE Megalo_00080 PmId PMID 20418422: TDP-L-megosamine biosynthesis pathway elucidation and megalomicin a production in Escherichia coli. (Appl Environ Microbiol. , 2010) Curator's comment: Blast 5th, id55%, 2e-74 Micromonospora megalomicea subsp. nigra_megDV TDP-4-keto-6-deoxyhexose 4-ketoreductase 異なる遺伝子セットを含んだオペロンによってE.coliで産生されたdTDP-sugar中間体のLC/MS/MS解析。 MegDVがmegosamine生合成に特異的に関与する4-ketoreductaseであることを確認。
- jadR* (Jado_00280, AY026363 28477-27863, -): TetR family transcriptional repressor. 4.1 transcriptional regulator
  note: similar to TetR; repressor
  PMID 11932454: Biosynthesis of the dideoxysugar component of jadomycin B: genes in the jad cluster of Streptomyces venezuelae ISP5230 for L-digitoxose assembly and transfer to the angucycline aglycone. (Microbiology. , 2002) PMID 23832247: JadR and jadR2 act synergistically to repress jadomycin biosynthesis. (Sci China Life Sci. , 2013) PMID 24112541: JadR*-mediated feed-forward regulation of cofactor supply in jadomycin biosynthesis. (Mol Microbiol. , 2013) Curator's comment: [PMID:11932454](2002) jadNの下流にある8genesの同定。 dideoxysugar生合成の下流にある612bpのORF(jadR*)の推定AA配列は、多くのTetR-family transcriptional regulator配列に似ている。 -- [PMID:23832247](2013) jadomycin biosynthetic gene clusterにある3つのcluster-situated regulators (CSRs)について、mutantsを作成し、転写解析をしている。 JadR*は、既に報告のあるJadR2によるjadR1転写抑制とJadR1によるjadR1転写抑制に相乗的効果を与えた。また、JadR2 と JadR*はお互いのpromoterへの直接結合により、相互に抑制した。 結果からはJadR1によるjadR2の活性化も示されている。これまでの研究でjadR2のpromoterへのJadR1の直接結合は観察されていないので、この活性化は間接的であると推測した。 -- [PMID:24112541](2013) abstract ΔjadR*でjadY, jadR1, jadI and jadEの転写レベルは有意に増加。 よってこれら遺伝子はJadR*によって直接的に抑制される。 また、JadR*と早期経路中間体(特にdehydrorabelomycin)の直接相互作用により、jadY promoterでのJadR*のDNA結合活性を調節し、oxygenase JadGへのcofactor FMNH2 /FADH2の供給を調節する。
- jadY (Jado_00290, AY026363 28522-29238, +): flavin reductase. 3.3 modification reduction
  note: contains an NAD(P)H dehydrogenase (quinone) domain; similar to Streptomyces coelicolor sequence deposited in GenBank Accession Number AL132184
  PMID 23177193: Identification of JadG as the B ring opening oxygenase catalyzing the oxidative C-C bond cleavage reaction in jadomycin biosynthesis. (Chem Biol. , 2012) Curator's comment: UniProt登録されている[PMID:11932454]ではFigも含め、jadYについて記載なし。 -- [PMID:23177193](2012) abstract jadomycin生合成におけるB環開環反応を担う酵素としてJadGを同定。 dehydrorabelomycin → jadomycin Aへの変換におけるcofactorとしてFMNH(2) or FADH(2)を必要とする。cofactorsは、clusterに位置しているflavin reductase JadYまたはEscherichia coli Freのどちらかにによって供給されうる。 JadYは、NAD(P)H-dependent FMN/FAD reductaseとして特徴づけられた。好ましい基質はFMNである。 jadY破壊mutantでもjadomycinが産生されたので、jadYの機能はホストで他の酵素によって置換されうる。 Related Reference ACC Q07923 PmId PMID 15184374: Crystal structure and functional characterization of yeast YLR011wp, an enzyme with NAD(P)H-FMN and ferric iron reductase activities. (J Biol Chem. , 2004) Curator's comment: 162nd, id38%, 8e-19, 末端イマイチ Saccharomyces cerevisiae_LOT6 NAD(P)H-dependent FMN reductase LOT6(EC 1.5.1.29) function; Has several reductase activities that are NAD(P)H-dependent and involve FMN as a cofactor, ferricyanide being the best substrate for reduction. May be involved in ferric iron assimilation.